A lipid-related gene of Arabidopsis thaliana (LIPID MAPS Proteome Database).

Summary: Encodes a member of an alpha/beta barrel fold family of FMN-containing oxidoreductases. One of the closely related 12-oxophytodienoic acid reductases. This enzyme is not expected to participate in jasmonic acid biosynthesis because during in vitro assays, it shows very little activity with the naturally occurring OPDA isomer. Shows activity towards 2,4,6-trinitrotoluene. Expressed predominately in root. Up-regulated by senescence and jasmonic acid. Induced by salicylic acid. Independent of NPR1 for their induction by salicylic acid. Predicted to be a cytosolic protein.
GO function: 12-oxophytodienoate reductase activity (IDA); FMN binding (IEA)
GO process: lipid metabolic process (TAS); oxylipin metabolic process (IDA); response to cadmium ion (IEP); response to salicylic acid (IEP); response to wounding (IEP)
GO component: cytosol (IDA)
Domains: Aldolase-type TIM barrel; NADH:flavin oxidoreductase/NADH oxidase, N-terminal

Together, these records describe OPR1, 12-oxophytodienoate reductase 1 (Arabidopsis thaliana).